Reaction: aldehydo-D-mannose + H(+) + ATP = ADP + D-Allose 6-phosphate
Mass and charge balanced.
Compounds:
- aldehydo-D-mannose (MNXM1105806; chebi:37675), C6H12O6, charge 0, SMILES O=C[C@@H](O)[C@@H](O)[C@H](O)[C@H](O)CO
- H(+) (MNXM1; mnx:PROTON), H, charge 1, SMILES [H+]
- ATP (MNXM3; chebi:30616), C10H12N5O13P3, charge -4, SMILES NC1=NC=NC2=C1N=CN2[C@@H]1O[C@H](COP(=O)([O-])OP(=O)([O-])OP(=O)([O-])[O-])[C@@H](O)[C@H]1O
- ADP (MNXM40333; chebi:456216), C10H12N5O10P2, charge -3, SMILES NC1=NC=NC2=C1N=CN2[C@@H]1O[C@H](COP(=O)([O-])OP(=O)([O-])[O-])[C@@H](O)[C@H]1O
- D-Allose 6-phosphate (MNXM729665; keggC:C02962), C6H13O9P, charge 0, SMILES O=P(O)(O)OC[C@H]1OC(O)[C@H](O)[C@H](O)[C@@H]1O

The same reaction in each source database:
- ModelSEED: ATP + MANNOSE = ADP + H+ + D-Hexose 6-phosphate

Names: Hexokinase; Glucokinase; HEXOKINASE-RXN.c.chlamyexp.MANNOSE; Hexokinase type IV; hexokinase
EC numbers: 2.7.1.1 (hexokinase)
Source identifiers: ModelSEED rxn38884
MetaNetX MNXR182587
